nsdhl (ZFIN:ZDB-GENE-050417-163)
Organism: Danio rerio
Type: Gene Ontology causal activity model

Annotated activities:
- nsdhl acts causally upstream of or within response to yeast [PMID 23947337]